Organism: Homo sapiens

Complexes listed under this subunit:
1. [this subunit] x4 [PDB; PDB:5v7w, PDB:3se2, PDB:4f1q, PDB:6fzm, PDB:6g0w, PDB:3goy, PDB:6we3, PDB:5lxp]

Subunit: PARP14